Reaction: Unknown (MNXM1104963) + glutathione disulfide (MNXM1371191) + 2 H2O (WATER) = (beta-(13-Hydroperoxy-cis-9, trans-11-octadecadienoyl)-gamma-palmitoyl)-L-alpha-phosphatidylcholine (MNXM165312) + 2 glutathione (MNXM490899)
Not balanced or not checked.

The same reaction in each source database:
- SABIO-RK: 2 Reduced glutathione + (beta-(13-Hydroperoxy-cis-9, trans-11-octadecadienoyl)-gamma-palmitoyl)-L-alpha-phosphatidylcholine = Unknown + 2 H2O + Oxidized glutathione

Names: phospholipid-hydroperoxide glutathione peroxidase; glutathione transferase
EC numbers: 1.11.1.12 (phospholipid-hydroperoxide glutathione peroxidase); 2.5.1.18 (glutathione transferase)
Source identifiers: SABIO-RK 12102
MetaNetX MNXR131080
